A biosynthetic gene cluster
Organism: Yersinia enterocolitica (NCBI taxon 630)
Biosynthetic class: NRPS, Type I
Locus: Y12527.1
Annotation: completeness unknown, quality questionable.

Genes, in cluster order
irp1 (CAA73127.1; 3161 aa, + strand): HMWP1 protein. predicted role: biosynthetic; domain order PKS_KS(Hybrid-KS) - PKS_AT - cMT - PKS_KR - ACP - Heterocyclization - cMT - PCP - Thioesterase
irp3 (CAA73128.1; 365 aa, + strand): Irp3 protein. predicted role: other
irp4 (CAA73129.1; 267 aa, + strand): Irp4 protein. predicted role: biosynthetic, additional; domain order Thioesterase
irp5 (CAA73130.1; 525 aa, + strand): Irp5 protein. predicted role: biosynthetic, additional; domain order AMP-binding

References: PMID 9457855

This cluster makes yersiniabactin (MIBiG BGC0000467).

Compounds
yersiniabactin: C21H27N3O4S3, 481.1164 Da; SMILES CC(C)(C(O)C1CSC(N1)C1CSC(=N1)C1=CC=CC=C1O)C1=NC(C)(CS1)C(O)=O; bioactivity: siderophore; database ids npatlas:NPA015861, pubchem:5462519